Compound: (+)-Medicarpin
KEGG compound C01729
Also called: 3-Hydroxy-9-methoxypterocarpan

[Properties]
- Formula: C16H14O4
- Exact mass: 270.0892
- Mol weight: 270.28

[Classification]
- Lipids > PK  Polyketides > PK12 Flavonoids > PK1207 Pterocarpans
- Phytochemical compounds > Flavonoids > Isoflavonoids > Pterocarpans

[Cross-references]
- CAS: 33983-39-0
- PubChem: 4866
- KNApSAcK: C00018987
- NIKKAJI: J93.174H
